Pathway figure: Signaling pathways of pyroptosis in preterm birth
Paper: Role of pyroptosis in pregnancy-related diseases. Wanlu Li, et al. PeerJ. 2025;13(NA). PMC12396208, F4
Possible Homo sapiens genes, matched automatically to the figure's text: HMGB1, TLR2, NLRP3, IL18, TBK1, GSDMD
